Lipids (part 1 of 2)
Mus musculus, Comparative Toxicogenomics Database, MeSH D008055

Lipids metabolite results in increased activity of protein:
- Ahr (PMID 27020609)

Lipids results in increased expression of protein:
- Ptgs2 (PMID 18081942)

Interactions in context:
- 1-palmitoyl-2-arachidonyl-3-phosphorylcholine metabolite inhibits the reaction [Lipids metabolite results in increased activity of AHR protein] (PMID 27020609)
- 3-(4-methylphenylsulfonyl)-2-propenenitrile analog inhibits the reaction [Lipids metabolite results in increased activity of AHR protein] (PMID 27020609)
- [AHR protein results in increased expression of SCD1 mRNA] which affects the abundance of Lipids (PMID 21890736)
- norharman inhibits the reaction [Lipids metabolite results in increased activity of AHR protein] (PMID 27020609)
- Bezafibrate promotes the reaction [APOA1 protein results in increased secretion of Lipids] (PMID 19201410)
- Fenofibrate promotes the reaction [APOA1 protein results in increased secretion of Lipids] (PMID 19201410)
- Gemfibrozil promotes the reaction [APOA1 protein results in increased secretion of Lipids] (PMID 19201410)
- GW 501516 promotes the reaction [APOA1 protein results in increased secretion of Lipids] (PMID 19201410)
- LY 518674 promotes the reaction [APOA1 protein results in increased secretion of Lipids] (PMID 19201410)
- PPARA protein affects the reaction [Fenofibrate promotes the reaction [APOA1 protein results in increased secretion of Lipids]] (PMID 19201410)
- PPARA protein affects the reaction [LY 518674 promotes the reaction [APOA1 protein results in increased secretion of Lipids]] (PMID 19201410)
- [[Air Pollutants results in increased abundance of Particulate Matter] promotes the reaction [APOE protein affects the susceptibility to Dietary Fats]] which affects the abundance of Lipids (PMID 34673409)
- APOE gene mutant form results in decreased uptake of Lipids (PMID 30971429)
- [APOE gene mutant form results in increased susceptibility to Dietary Fats] which results in increased uptake of Lipids (PMID 29355567)
- kuwanon G inhibits the reaction [[APOE gene mutant form results in increased susceptibility to Dietary Fats] which results in increased uptake of Lipids] (PMID 29355567)
- N-butyloxycarbonyl-methionyl-aspartyl-glycyl-cysteinyl-glutamyl-leucine inhibits the reaction [[[Air Pollutants results in increased abundance of Particulate Matter] promotes the reaction [APOE protein affects the susceptibility to Dietary Fats]] which affects the abundance of Lipids] (PMID 34673409)
- Lipids inhibits the reaction [Carbon Tetrachloride results in increased expression of BAD protein] (PMID 25445725)
- Lipids inhibits the reaction [Carbon Tetrachloride results in increased expression of BAX protein] (PMID 25445725)
- Lipids inhibits the reaction [Carbon Tetrachloride results in decreased expression of BCL2 protein] (PMID 25445725)
- Lipids inhibits the reaction [Carbon Tetrachloride results in increased activity of CASP3 protein] (PMID 25445725)
- Lipids inhibits the reaction [Carbon Tetrachloride results in increased activity of CASP9 protein] (PMID 25445725)
- CAT protein inhibits the reaction [Lipids results in increased abundance of Hydrogen Peroxide] (PMID 18081942)
- Lipids inhibits the reaction [Carbon Tetrachloride results in decreased activity of CAT protein] (PMID 25445725)
- [diallyl trisulfide results in decreased expression of [CEBPA protein co-treated with CEBPB protein co-treated with PPARG protein]] which results in increased abundance of Lipids (PMID 22137902)
- Lipids inhibits the reaction [Carbon Tetrachloride results in increased expression of CXCL1 protein] (PMID 25445725)
- Lipids inhibits the reaction [Carbon Tetrachloride results in increased activity of CYP2E1 protein] (PMID 25445725)
- Lipids inhibits the reaction [Carbon Tetrachloride results in increased expression of EDN1 protein] (PMID 25445725)
- Lipids inhibits the reaction [Carbon Tetrachloride results in increased expression of EGF protein] (PMID 25445725)
- ELOVL7 protein affects the metabolism of Lipids (PMID 20035504)
- GHRL protein results in increased metabolism of Lipids (PMID 32171850)
- [GHRL protein results in increased metabolism of Lipids] which results in increased chemical synthesis of Fatty Acids (PMID 32171850)
- Lipids inhibits the reaction [Carbon Tetrachloride results in decreased activity of GSR protein] (PMID 25445725)
- Lipids inhibits the reaction [Carbon Tetrachloride results in increased expression of HGF protein] (PMID 25445725)
- Lipids inhibits the reaction [Carbon Tetrachloride results in increased expression of IL10 protein] (PMID 25445725)
- Lipids inhibits the reaction [Carbon Tetrachloride results in increased expression of IL1B protein] (PMID 25445725)
- Lipids inhibits the reaction [Carbon Tetrachloride results in increased expression of IL6 protein] (PMID 25445725)
- Glucagon analog inhibits the reaction [LEPR gene mutant form results in increased oxidation of Lipids] (PMID 29988851)
- Glucagon analog inhibits the reaction [[LEPR gene mutant form results in increased oxidation of Lipids] which results in increased abundance of Thiobarbituric Acid Reactive Substances] (PMID 29988851)
- LEPR gene mutant form results in increased oxidation of Lipids (PMID 29988851)
- [LEPR gene mutant form results in increased oxidation of Lipids] which results in increased abundance of Thiobarbituric Acid Reactive Substances (PMID 29988851)
- MET gene mutant form promotes the reaction [[[Cholesterol, Dietary co-treated with Sodium Cholate] results in increased oxidation of Lipids] which results in increased abundance of Thiobarbituric Acid Reactive Substances] (PMID 27394961)
- MET gene mutant form promotes the reaction [[Cholesterol, Dietary co-treated with Sodium Cholate] results in increased uptake of and results in increased oxidation of Lipids] (PMID 27394961)
- NONO gene mutant form results in increased oxidation of and results in decreased abundance of Lipids (PMID 29358041)
- Lipids inhibits the reaction [Carbon Tetrachloride results in increased expression of NOS2 protein] (PMID 25445725)
- Lipids inhibits the reaction [Carbon Tetrachloride results in increased expression of PCNA protein] (PMID 25445725)
- 4-hydroxyphenylethanol inhibits the reaction [[Lipids results in increased expression of PTGS2 protein] which results in increased chemical synthesis of Dinoprostone] (PMID 18081942)
- Lipids inhibits the reaction [Carbon Tetrachloride results in increased expression of PTGS2 protein] (PMID 25445725)
- [Lipids results in increased expression of PTGS2 protein] which results in increased abundance of Dinoprostone (PMID 18081942)
- Resveratrol inhibits the reaction [[Lipids results in increased expression of PTGS2 protein] which results in increased chemical synthesis of Dinoprostone] (PMID 18081942)
- Lipids inhibits the reaction [Carbon Tetrachloride results in increased expression of RELA protein] (PMID 25445725)
- Lipids inhibits the reaction [Carbon Tetrachloride results in increased expression of TNF protein] (PMID 25445725)
- Lipids inhibits the reaction [Carbon Tetrachloride results in increased expression of TRP53 protein] (PMID 25445725)

Effects on cell and tissue processes:
- [[1-Methyl-3-isobutylxanthine co-treated with INS1 protein] affects cellular lipid metabolic process] which results in increased abundance of Lipids, in 3T3-L1 Cells (PMID 34323617)
- 5-chloro-1-(4-chlorobenzyl)-3-(phenylthio)indole-2-carboxylic acid promotes the reaction [[[1-Methyl-3-isobutylxanthine co-treated with INS1 protein] affects cellular lipid metabolic process] which results in increased abundance of Lipids], in 3T3-L1 Cells (PMID 34323617)
- 5-chloro-1-(4-chlorobenzyl)-3-(phenylthio)indole-2-carboxylic acid promotes the reaction [[[Dexamethasone co-treated with 1-Methyl-3-isobutylxanthine co-treated with INS1 protein] affects cellular lipid metabolic process] which results in increased abundance of Lipids], in Skull, Bone Marrow, Stromal Cells, Cell Line (PMID 34323617)
- acetyl methyl tetramethyl tetralin promotes the reaction [[[Dexamethasone co-treated with 1-Methyl-3-isobutylxanthine co-treated with INS1 protein] affects cellular lipid metabolic process] which results in increased abundance of Lipids], in Skull, Bone Marrow, Stromal Cells, Cell Line (PMID 34323617)
- Alitretinoin inhibits the reaction [[[Dexamethasone co-treated with 1-Methyl-3-isobutylxanthine co-treated with INS1 protein] affects cellular lipid metabolic process] which results in increased abundance of Lipids], in 3T3-L1 Cells (PMID 34323617)
- Alitretinoin promotes the reaction [[[Dexamethasone co-treated with 1-Methyl-3-isobutylxanthine co-treated with INS1 protein] affects cellular lipid metabolic process] which results in increased abundance of Lipids], in Skull, Bone Marrow, Stromal Cells, Cell Line (PMID 34323617)
- Allethrins promotes the reaction [[[1-Methyl-3-isobutylxanthine co-treated with INS1 protein] affects cellular lipid metabolic process] which results in increased abundance of Lipids], in 3T3-L1 Cells (PMID 34323617)
- Allethrins promotes the reaction [[[Dexamethasone co-treated with 1-Methyl-3-isobutylxanthine co-treated with INS1 protein] affects cellular lipid metabolic process] which results in increased abundance of Lipids], in 3T3-L1 Cells (PMID 34323617)
- Allethrins promotes the reaction [[[Dexamethasone co-treated with 1-Methyl-3-isobutylxanthine co-treated with INS1 protein] affects cellular lipid metabolic process] which results in increased abundance of Lipids], in Skull, Bone Marrow, Stromal Cells, Cell Line (PMID 34323617)
- bisphenol A promotes the reaction [[[1-Methyl-3-isobutylxanthine co-treated with INS1 protein] affects cellular lipid metabolic process] which results in increased abundance of Lipids], in 3T3-L1 Cells (PMID 34323617)
- candesartan cilexetil promotes the reaction [[[1-Methyl-3-isobutylxanthine co-treated with INS1 protein] affects cellular lipid metabolic process] which results in increased abundance of Lipids], in 3T3-L1 Cells (PMID 34323617)
- candesartan cilexetil promotes the reaction [[[Dexamethasone co-treated with 1-Methyl-3-isobutylxanthine co-treated with INS1 protein] affects cellular lipid metabolic process] which results in increased abundance of Lipids], in 3T3-L1 Cells (PMID 34323617)
- candesartan cilexetil promotes the reaction [[[Dexamethasone co-treated with 1-Methyl-3-isobutylxanthine co-treated with INS1 protein] affects cellular lipid metabolic process] which results in increased abundance of Lipids], in Skull, Bone Marrow, Stromal Cells, Cell Line (PMID 34323617)
- Corticosterone promotes the reaction [[[1-Methyl-3-isobutylxanthine co-treated with INS1 protein] affects cellular lipid metabolic process] which results in increased abundance of Lipids], in 3T3-L1 Cells (PMID 34323617)
- Corticosterone promotes the reaction [[[Dexamethasone co-treated with 1-Methyl-3-isobutylxanthine co-treated with INS1 protein] affects cellular lipid metabolic process] which results in increased abundance of Lipids], in Skull, Bone Marrow, Stromal Cells, Cell Line (PMID 34323617)
- cyazofamid promotes the reaction [[[Dexamethasone co-treated with 1-Methyl-3-isobutylxanthine co-treated with INS1 protein] affects cellular lipid metabolic process] which results in increased abundance of Lipids], in 3T3-L1 Cells (PMID 34323617)
- cyazofamid promotes the reaction [[[Dexamethasone co-treated with 1-Methyl-3-isobutylxanthine co-treated with INS1 protein] affects cellular lipid metabolic process] which results in increased abundance of Lipids], in Skull, Bone Marrow, Stromal Cells, Cell Line (PMID 34323617)
- d,d-T80-prallethrin promotes the reaction [[[1-Methyl-3-isobutylxanthine co-treated with INS1 protein] affects cellular lipid metabolic process] which results in increased abundance of Lipids], in 3T3-L1 Cells (PMID 34323617)
- d,d-T80-prallethrin promotes the reaction [[[Dexamethasone co-treated with 1-Methyl-3-isobutylxanthine co-treated with INS1 protein] affects cellular lipid metabolic process] which results in increased abundance of Lipids], in Skull, Bone Marrow, Stromal Cells, Cell Line (PMID 34323617)
- dexamethasone 21-phosphate promotes the reaction [[[1-Methyl-3-isobutylxanthine co-treated with INS1 protein] affects cellular lipid metabolic process] which results in increased abundance of Lipids], in 3T3-L1 Cells (PMID 34323617)
- dexamethasone 21-phosphate promotes the reaction [[[Dexamethasone co-treated with 1-Methyl-3-isobutylxanthine co-treated with INS1 protein] affects cellular lipid metabolic process] which results in increased abundance of Lipids], in Skull, Bone Marrow, Stromal Cells, Cell Line (PMID 34323617)
- [[Dexamethasone co-treated with 1-Methyl-3-isobutylxanthine co-treated with INS1 protein] affects cellular lipid metabolic process] which results in increased abundance of Lipids, in 3T3-L1 Cells (PMID 34323617)
- [[Dexamethasone co-treated with 1-Methyl-3-isobutylxanthine co-treated with INS1 protein] affects cellular lipid metabolic process] which results in increased abundance of Lipids, in Skull, Bone Marrow, Stromal Cells, Cell Line (PMID 34323617)
- dibutyldichlorotin inhibits the reaction [[[1-Methyl-3-isobutylxanthine co-treated with INS1 protein] affects cellular lipid metabolic process] which results in increased abundance of Lipids], in 3T3-L1 Cells (PMID 34323617)
- dibutyldichlorotin inhibits the reaction [[[Dexamethasone co-treated with 1-Methyl-3-isobutylxanthine co-treated with INS1 protein] affects cellular lipid metabolic process] which results in increased abundance of Lipids], in 3T3-L1 Cells (PMID 34323617)
- dibutyldichlorotin promotes the reaction [[[Dexamethasone co-treated with 1-Methyl-3-isobutylxanthine co-treated with INS1 protein] affects cellular lipid metabolic process] which results in increased abundance of Lipids], in Skull, Bone Marrow, Stromal Cells, Cell Line (PMID 34323617)
- disodium (R,R)-5-(2-((2-(3-chlorophenyl)-2-hydroxyethyl)-amino)propyl)-1,3-benzodioxole-2,3-dicarboxylate inhibits the reaction [[[Dexamethasone co-treated with 1-Methyl-3-isobutylxanthine co-treated with INS1 protein] affects cellular lipid metabolic process] which results in increased abundance of Lipids], in Skull, Bone Marrow, Stromal Cells, Cell Line (PMID 34323617)
- dorsomorphin inhibits the reaction [[nuciferine affects cellular lipid metabolic process] which results in decreased abundance of Lipids], in 3T3-L1 Cells (PMID 35565866)
- Fenthion promotes the reaction [[[Dexamethasone co-treated with 1-Methyl-3-isobutylxanthine co-treated with INS1 protein] affects cellular lipid metabolic process] which results in increased abundance of Lipids], in 3T3-L1 Cells (PMID 34323617)
- Fenthion promotes the reaction [[[Dexamethasone co-treated with 1-Methyl-3-isobutylxanthine co-treated with INS1 protein] affects cellular lipid metabolic process] which results in increased abundance of Lipids], in Skull, Bone Marrow, Stromal Cells, Cell Line (PMID 34323617)
- Firemaster 550 promotes the reaction [[[1-Methyl-3-isobutylxanthine co-treated with INS1 protein] affects cellular lipid metabolic process] which results in increased abundance of Lipids], in 3T3-L1 Cells (PMID 34323617)
- Firemaster 550 promotes the reaction [[[Dexamethasone co-treated with 1-Methyl-3-isobutylxanthine co-treated with INS1 protein] affects cellular lipid metabolic process] which results in increased abundance of Lipids], in 3T3-L1 Cells (PMID 34323617)
- Firemaster 550 promotes the reaction [[[Dexamethasone co-treated with 1-Methyl-3-isobutylxanthine co-treated with INS1 protein] affects cellular lipid metabolic process] which results in increased abundance of Lipids], in Skull, Bone Marrow, Stromal Cells, Cell Line (PMID 34323617)
- honokiol promotes the reaction [[[Dexamethasone co-treated with 1-Methyl-3-isobutylxanthine co-treated with INS1 protein] affects cellular lipid metabolic process] which results in increased abundance of Lipids], in Skull, Bone Marrow, Stromal Cells, Cell Line (PMID 34323617)
- LG 100268 promotes the reaction [[[1-Methyl-3-isobutylxanthine co-treated with INS1 protein] affects cellular lipid metabolic process] which results in increased abundance of Lipids], in 3T3-L1 Cells (PMID 34323617)
- LG 100268 promotes the reaction [[[Dexamethasone co-treated with 1-Methyl-3-isobutylxanthine co-treated with INS1 protein] affects cellular lipid metabolic process] which results in increased abundance of Lipids], in Skull, Bone Marrow, Stromal Cells, Cell Line (PMID 34323617)
- LG 100754 promotes the reaction [[[Dexamethasone co-treated with 1-Methyl-3-isobutylxanthine co-treated with INS1 protein] affects cellular lipid metabolic process] which results in increased abundance of Lipids], in Skull, Bone Marrow, Stromal Cells, Cell Line (PMID 34323617)
- magnolol promotes the reaction [[[1-Methyl-3-isobutylxanthine co-treated with INS1 protein] affects cellular lipid metabolic process] which results in increased abundance of Lipids], in 3T3-L1 Cells (PMID 34323617)
- magnolol promotes the reaction [[[Dexamethasone co-treated with 1-Methyl-3-isobutylxanthine co-treated with INS1 protein] affects cellular lipid metabolic process] which results in increased abundance of Lipids], in 3T3-L1 Cells (PMID 34323617)
- magnolol promotes the reaction [[[Dexamethasone co-treated with 1-Methyl-3-isobutylxanthine co-treated with INS1 protein] affects cellular lipid metabolic process] which results in increased abundance of Lipids], in Skull, Bone Marrow, Stromal Cells, Cell Line (PMID 34323617)
- Melengestrol Acetate promotes the reaction [[[1-Methyl-3-isobutylxanthine co-treated with INS1 protein] affects cellular lipid metabolic process] which results in increased abundance of Lipids], in 3T3-L1 Cells (PMID 34323617)
- mono-(2-ethylhexyl)phthalate promotes the reaction [[[1-Methyl-3-isobutylxanthine co-treated with INS1 protein] affects cellular lipid metabolic process] which results in increased abundance of Lipids], in 3T3-L1 Cells (PMID 34323617)
